Methylenediurea
KEGG compound C06381

Properties:
  Formula: C3H8N4O2
  Exact mass: 132.0647
  Mol weight: 132.12

Reactions:
  Methylenediurea + 2 H2O <=> N-(Hydroxymethyl)urea + CO2 + 2 Ammonia (R05169, EC 3.5.3.21)
  Methylenediurea + H2O <=> N-(Carboxyaminomethyl)urea + Ammonia (R05170, EC 3.5.1.141, 3.5.3.21)

Cross-references:
  PubChem: 8617
  NIKKAJI: J639D
